iUMN146_1321: Intracellular demand
Organism: Escherichia coli UM146
7 reactions.

Boundary reactions, cytosol, leaves the system: P-Cresol; 5'-deoxyribose; Aminoacetaldehyde; Oxamate; S-Adenosyl-4-methylthio-2-oxobutanoate; (2R,4S)-2-methyl-2,3,3,4-tetrahydroxytetrahydrofuran.

Boundary reactions, periplasm, leaves the system: 2 3 2'3' Tetrakis beta hydroxymyristoyl D glucosaminyl 1 6 beta D glucosamine 1 4' bisphosphate.